A compound

[Properties]
* Formula: C27H42O
* Exact mass: 382.3236
* Mol weight: 382.62

[Reactions]
* 4alpha-Carboxy-5alpha-cholesta-8,24-dien-3beta-ol + NADP+ <=> this compound + NADPH + H+ + CO2 (R12404, EC 1.1.1.170)
* this compound + NADPH + H+ <=> Zymosterol + NADP+ (R12405, EC 1.1.1.270)

[Pathways]
* Steroid biosynthesis (map00100)
* Metabolic pathways (map01100)
* Biosynthesis of secondary metabolites (map01110)

[Modules]
* Cholesterol biosynthesis, FPP => cholesterol (M00101)
* Ergocalciferol biosynthesis, FPP => ergosterol/ergocalciferol (M00102)

[Classification]
* Lipids > ST  Sterol lipids > ST01 Sterols > ST0101 Cholesterol and derivatives

The compound described above: Zymosterone
KEGG compound C22136
Also called: 5alpha-Cholesta-8,24-dien-3-one

[Cross-references]
* PubChem: 405226327
* ChEBI: 52386
* LIPIDMAPS: LMST01010168
